SBML model, repository sybila/biodivine-boolean-models: MAPK Cancer Cell Fate Network

Publication: PMID 24250280

The Mitogen-Activated Protein Kinase (MAPK) network consists of tightly interconnected signalling pathways involved in diverse cellular processes, such as cell cycle, survival, apoptosis and differentiation. Although several studies reported the involvement of these signalling cascades in cancer deregulations, the precise mechanisms underlying their influence on the balance between cell proliferation and cell death (cell fate decision) in pathological circumstances remain elusive. Based on an extensive analysis of published data, we have built a comprehensive and generic reaction map for the MAPK signalling network, using CellDesigner software. In order to explore the MAPK responses to different stimuli and better understand their contributions to cell fate decision, we have considered the most crucial components and interactions and encoded them into a logical model, using the software GINsim. Our logical model analysis particularly focuses on urinary bladder cancer, where MAPK network deregulations have often been associated with specific phenotypes. To cope with the combinatorial explosion of the number of states, we have applied novel algorithms for model reduction and for the compression of state transition graphs, both implemented into the software GINsim. The results of systematic simulations for different signal combinations and network perturbations were found globally coherent with published data. In silico experiments further enabled us to delineate the roles of specific components, cross-talks and regulatory feedbacks in cell fate decision. Finally, tentative proliferative or anti-proliferative mechanisms can be connected with established bladder cancer deregulations, namely Epidermal Growth Factor Receptor (EGFR) over-expression and Fibroblast Growth Factor Receptor 3 (FGFR3) activating mutations.

Compartments: extracellular; cytosol

Species
- FGFR3_stimulus [extracellular]: symbol S_9; fixed. Refer to an FGFR3 stimulus.
- DNA_damage [extracellular]: symbol S_23; fixed. Agents that damage DNA.
- EGFR_stimulus [extracellular]: symbol S_27; fixed. Refer an EGFR stimulus.
- TGFBR_stimulus [extracellular]: symbol S_34; fixed. TGFBR_stimulus refers to a stimulus known to cause TGFBR activation.
- p14 [cytosol]: symbol S_1; initial 0; levels 0-1. Name: Cyclin-dependent kinase inhibitor 2A Gene Name: CDKN2A UNIPROT ID: P42771 Gene ID: 1029
- JUN [cytosol]: symbol S_2; initial 0; levels 0-1. Name: Proto-oncogene c-Jun Gene Name: JUN UNIPROT ID: P05412 Gene ID: 3725
- MYC [cytosol]: symbol S_3; initial 0; levels 0-1. Name: V-myc avian myelocytomatosis viral oncogene homolog Gene Name: MYC UNIPROT ID: P01109 Gene ID: 420332
- CREB [cytosol]: symbol S_4; initial 0; levels 0-1. Name: Cyclic AMP-responsive element-binding protein 1 Gene Name: CREB1 UNIPROT ID: P16220 Gene ID: 1385
- TAK1 [cytosol]: symbol S_5; initial 0; levels 0-1. Name: Mitogen-activated protein kinase kinase kinase 7 Gene Name: MAP3K7 UNIPROT ID: O43318 Gene ID: 6885
- MEK1_2 [cytosol]: symbol S_6; initial 0; levels 0-1. Name: Mitogen-activated protein kinase kinase 1 and 2 Gene Name: MAP2K1, MAP2K2 UNIPROT ID: Q02750, P36507 Gene ID: 5604, 5605
- p21 [cytosol]: symbol S_7; initial 0; levels 0-1. Name: Cyclin-dependent kinase inhibitor 1A Gene Name: CDKN1A UNIPROT ID: P38936 Gene ID: 1026
- GAB1 [cytosol]: symbol S_8; initial 0; levels 0-1. Name: GRB2-associated-binding protein 1 Gene Name: GAB1 UNIPROT ID: Q13480 Gene ID: 2549
- JNK [cytosol]: symbol S_10; initial 0; levels 0-1. Name: Mitogen-activated protein kinase 8, 9, and 10 Gene Name: MAPK8, MAPK9, MAPK10 UNIPROT ID: P45983, P45984, P53779 Gene ID: 5599, 5601, 5602
- MAX [cytosol]: symbol S_11; initial 0; levels 0-1. Name: Myc-associated factor X Gene Name: MAX UNIPROT ID: P61244 Gene ID: 4149
- RAS [cytosol]: symbol S_12; initial 0; levels 0-1. Name: GTPase HRas, GTPase KRas, and GTPase NRas Gene Name: HRAS, KRAS, NRAS UNIPROT ID: P01112, P01116, P01111 Gene ID: 3265, 3845, 4893
- p70 [cytosol]: symbol S_13; initial 0; levels 0-1. Name: Ribosomal protein S6 kinase beta 1 and 2 Gene Name: RPS6KB1 and RPS6KB2 UNIPROT ID: P23443, Q9UBS0 Gene ID: 6198, 6199
- PDK1 [cytosol]: symbol S_14; initial 0; levels 0-1. Name: Pyruvate dehydrogenase kinase, isozyme 1 Gene Name: PDK1 UNIPROT ID: Q15118 Gene ID: 5163
- MSK [cytosol]: symbol S_15; initial 0; levels 0-1. Name: Ribosomal protein S6 kinase alpha 4 and 5 Gene Name: RPS6KA4, RPS6KA5 UNIPROT ID: O75676, O75582 Gene ID: 8986, 9252
- FOS [cytosol]: symbol S_16; initial 0; levels 0-1. Name: Proto-oncogene c-Fos Gene Name: FOS UNIPROT ID: P01100 Gene ID: 2353
- MAP3K1_3 [cytosol]: symbol S_17; initial 0; levels 0-1. Name: Mitogen-activated protein kinase kinase kinase 1, 2, and 3 Gene Name: MAP3K1, MAP3K2, MAP3K3 UNIPROT ID: Q13233, Q9Y2U5, Q99759 Gene ID: 4214, 10746, 4215
- ELK1 [cytosol]: symbol S_18; initial 0; levels 0-1. Name: ETS domain-containing protein Elk-1 Gene Name: ELK1 UNIPROT ID: P19419 Gene ID: 2002
- p38 [cytosol]: symbol S_19; initial 0; levels 0-1. Name: Mitogen-activated protein kinase 11, 12, 13, and 14 Gene Name: MAPK11, MAPK12, MAPK13, MAPK14 UNIPROT ID: Q15759, P53778, O15264, Q16539 Gene ID: 5600, 6300, 5603, 1432
- Proliferation [cytosol]: symbol S_20; initial 0; levels 0-1. Cell proliferation (increase in cell numbers)
- ERK [cytosol]: symbol S_21; initial 0; levels 0-1. Name: Mitogen-activated protein kinases 1 and 3 Gene Name: MAPK1, MAPK3 UNIPROT ID: P28482, P27361 Gene ID: 5594, 5595
- AKT [cytosol]: symbol S_22; initial 0; levels 0-1. Gene Name: AKT1, AKT2, and AKT3 UNIPROT ID: P31749, P31751, Q9Y243 Name: Serine/threonine-protein kinase AKT family Gene ID: 207, 208, 10000
- DUSP1 [cytosol]: symbol S_24; initial 0; levels 0-1. Name: Dual specificity protein phosphatase 1 Gene Name: DUSP1 UNIPROT ID: P28562 Gene ID: 1843
- PTEN [cytosol]: symbol S_25; initial 0; levels 0-1. Name: Phosphatase and tensin homolog Gene Name: PTEN UNIPROT ID: P60484 Gene ID: 5728
- GADD45 [cytosol]: symbol S_26; initial 0; levels 0-1. Name: Growth arrest and DNA damage-inducible protein GADD45 alpha, beta, and gamma Gene Name: GADD45A, GADD45B, GADD45G UNIPROT ID: P24522, O75293, O95257 Gene ID: 1647, 4616, 10912
- FOXO3 [cytosol]: symbol S_28; initial 0; levels 0-1. Name: Forkhead box protein O3 Gene Name: FOXO3 UNIPROT ID: O43524 Gene ID: 2309
- EGFR [cytosol]: symbol S_29; initial 0; levels 0-1. Name: Epidermal growth factor receptor Gene Name: EGFR UNIPROT ID: P00533 Gene ID: 1956
- FRS2 [cytosol]: symbol S_30; initial 0; levels 0-1. Name: Fibroblast growth factor receptor substrate 2 Gene Name: FRS2 UNIPROT ID: Q8WU20 Gene ID: 10818
- MDM2 [cytosol]: symbol S_31; initial 0; levels 0-1. Name: E3 ubiquitin-protein ligase Mdm2 Gene Name: MDM2 UNIPROT ID: Q00987 Gene ID: 4193
- PLCG [cytosol]: symbol S_32; initial 0; levels 0-1. Name: Phospholipase C, gamma 1 and 2 Gene Name: PLCG1, PLCG2 UNIPROT ID: P19174, P16885 Gene ID: 5335, 5336
- TAOK [cytosol]: symbol S_33; initial 0; levels 0-1. Name: Serine/threonine-protein kinase TAO1, TAO2, and TAO3 Gene Name: TAOK1, TAOK2, and TAOK3 UNIPROT ID: Q7L7X3, Q9UL54, Q9H2K8 Gene ID: 57551, 9344
- ATM [cytosol]: symbol S_35; initial 0; levels 0-1. Name: Serine-protein kinase ATM Gene Name: ATM UNIPROT ID: Q13315 Gene ID: 472
- SPRY [cytosol]: symbol S_36; initial 0; levels 0-1. Name: Protein sprouty homolog 2 Gene Name: SPRY2 UNIPROT ID: O43597 Gene ID: 10253
- PPP2CA [cytosol]: symbol S_37; initial 0; levels 0-1. Name: Protein phosphatase 2 catalytic subunit alpha Gene Name: PPP2CA UNIPROT ID: P67775 Gene ID: 5515
- FGFR3 [cytosol]: symbol S_38; initial 0; levels 0-1. Name: Fibroblast growth factor receptor 3 Gene Name: FGFR3 UNIPROT ID: P22607 Gene ID: 2261
- TGFBR [cytosol]: symbol S_39; initial 0; levels 0-1. Name: Transforming growth factor beta receptor 1, 2, and 3 Gene Name: TGFBR1, TGFBR2, TGFBR3 UNIPROT ID: P36897, P37173, Q03167 Gene ID: 7046, 7048, 7049
- Apoptosis [cytosol]: symbol S_40; initial 0; levels 0-1. Programmed cell death
- PKC [cytosol]: symbol S_41; initial 0; levels 0-1. Name: Protein kinase C alpha, beta, and gamma Gene Name: PRKCA, PRKCB, PRKCG UNIPROT ID: P17252, P05771, P05129 Gene ID: 5578, 5579, 5582
- Growth_Arrest [cytosol]: symbol S_42; initial 0; levels 0-1. Cell growth arrest
- PI3K [cytosol]: symbol S_43; initial 0; levels 0-1. Name: Phosphatidylinositol 4,5-bisphosphate 3-kinase catalytic subunit alpha isoform Gene Name: PIK3CA UNIPROT ID: P42336 Gene ID: 5290
- SOS [cytosol]: symbol S_44; initial 0; levels 0-1. Name: Son of sevenless homolog 1 and 2 Gene Name: SOS1, SOS2 UNIPROT ID: Q07889, Q07890 Gene ID: 6654, 6655
- RSK [cytosol]: symbol S_45; initial 0; levels 0-1. Name: Ribosomal protein S6 kinase alpha-1, 2, 3, and 6 Gene Name: RPS6KA1, RPS6KA2, RPS6KA3, RPS6KA6 UNIPROT ID: Q15418, Q15349, P51812, Q9UK32 Gene ID: 6195, 6196, 6197, 27330
- BCL2 [cytosol]: symbol S_46; initial 0; levels 0-1. Name: Apoptosis regulator Bcl-2 Gene Name: BCL2 UNIPROT ID: P10415 Gene ID: 596
- AP1 [cytosol]: symbol S_47; initial 0; levels 0-1. Name: Activator protein 1 Gene Name: JUN/FOS/ATF2 UNIPROT ID: P05412/P01100/ P15336 Gene ID: 3725/2353/1386 AP1 is a heterodimer of either JUN and FOS or ATF2
- GRB2 [cytosol]: symbol S_48; initial 0; levels 0-1. Name: Growth factor receptor-bound protein 2 Gene Name: GRB2 UNIPROT ID: P62993 Gene ID: 2885
- p53 [cytosol]: symbol S_49; initial 0; levels 0-1. Name: Cellular tumor antigen p53 Gene Name: TP53 UNIPROT ID: P04637 Gene ID: 7157
- MTK1 [cytosol]: symbol S_50; initial 0; levels 0-1. Name: Mitogen-activated protein kinase kinase kinase 4 Gene Name: MAP3K4 UNIPROT ID: Q9Y6R4 Gene ID: 4216
- ATF2 [cytosol]: symbol S_51; initial 0; levels 0-1. Name: Cyclic AMP-dependent transcription factor ATF-2 Gene Name: ATF2 UNIPROT ID: P15336 Gene ID: 1386
- RAF [cytosol]: symbol S_52; initial 0; levels 0-1. Name: V-raf-1 murine leukemia viral oncogene homolog 1, Serine/threonine-protein kinase B-raf, and Serine/threonine-protein kinase A-Raf Gene ID: RAF1, BRAF, ARAF UNIPROT ID: P04049, P15056, P10398 Gene ID: 5894, 673, 369
- SMAD [cytosol]: symbol S_53; initial 0; levels 0-1. Name: Mothers against decapentaplegic homolog 2, 3, and 4 Gene Name: SMAD2, SMAD3, SMAD4 UNIPROT ID: Q15796, P84022, Q13485 Gene ID: 4087, 4088, 4089

Logical rules
- p14 [cytosol]: level 1 if S_3 = 1; otherwise 0
   inputs: MYC [cytosol] (activates)
   MYC activates p14.
- JUN [cytosol]: level 1 if S_10 = 1; otherwise 0
   inputs: JNK [cytosol] (activates)
   JNK activates JUN.
- MYC [cytosol]: level 1 if S_15 = 1 and S_22 = 1 or S_15 = 1 and S_11 = 1; otherwise 0
   inputs: MAX [cytosol] (activates), AKT [cytosol] (activates), MSK [cytosol] (activates)
   MSK and MAX activate MYC. MSK and AKT activate MYC.
- CREB [cytosol]: level 1 if S_15 = 1; otherwise 0
   inputs: MSK [cytosol] (activates)
   CREB is activated by MSK.
- TAK1 [cytosol]: level 1 if S_39 = 1; otherwise 0
   inputs: TGFBR [cytosol] (activates)
   TGFBR activates TAK1.
- MEK1_2 [cytosol]: level 1 if S_52 = 1 and not (S_37 = 1 or S_47 = 1) or S_17 = 1 and not (S_37 = 1 or S_47 = 1); otherwise 0
   inputs: MAP3K1_3 [cytosol] (activates), RAF [cytosol] (activates), PPP2CA [cytosol] (inhibits), AP1 [cytosol] (inhibits)
   MAP3K1_3 or RAF and not AP1 or not PPP2CA activate MEK1_2.
- p21 [cytosol]: level 1 if S_49 = 1 and not (S_22 = 1); otherwise 0
   inputs: p53 [cytosol] (activates), AKT [cytosol] (inhibits)
   p53 and not AKT activate p21.
- GAB1 [cytosol]: level 1 if S_43 = 1 or S_48 = 1; otherwise 0
   inputs: GRB2 [cytosol] (activates), PI3K [cytosol] (activates)
   GRB2 or PI3K activate GAB1.
- JNK [cytosol]: level 1 if S_33 = 1 and S_17 = 1 or S_5 = 1 and not (S_24 = 1) or S_17 = 1 and S_50 = 1 or S_5 = 1 and S_17 = 1 or S_17 = 1 and not (S_24 = 1) or S_5 = 1 and S_50 = 1 or S_5 = 1 and S_33 = 1 or S_33 = 1 and S_50 = 1 or S_50 = 1 and not (S_24 = 1) or S_33 = 1 and not (S_24 = 1); otherwise 0
   inputs: MAP3K1_3 [cytosol] (activates), MTK1 [cytosol] (activates), TAOK [cytosol] (activates), DUSP1 [cytosol] (inhibits), TAK1 [cytosol] (activates)
   MAP3K1_3 activates JNK, when DUSP1 is inactive. MAP3K1_3 adn MTK1 activate JNK. MTK1 activates JNK, when DUSP1 is inactive. TAK1 and MTK1 activate JNK. TAK1 and MAP3K1_3 activate JNK. TAK1 activates JNK, when DUSP1 is inactive. TAK1 and TAOK activate JNK. TAOK and MTK1 activate JNK. TAOK and MAP3K1_3 activate JNK. TAOK activates JNK, when DUSP1 is inactive.
- MAX [cytosol]: level 1 if S_19 = 1; otherwise 0
   inputs: p38 [cytosol] (activates)
   p38 activates MAX.
- RAS [cytosol]: level 1 if S_44 = 1 or S_32 = 1; otherwise 0
   inputs: PLCG [cytosol] (activates), SOS [cytosol] (activates)
   PLCG or SOS activate RAS.
- p70 [cytosol]: level 1 if S_14 = 1 and S_21 = 1; otherwise 0
   inputs: ERK [cytosol] (activates), PDK1 [cytosol] (activates)
   PDK1 and ERK activate p70.
- PDK1 [cytosol]: level 1 if S_43 = 1; otherwise 0
   inputs: PI3K [cytosol] (activates)
   PI3k activate PDK1.
- MSK [cytosol]: level 1 if S_19 = 1 or S_21 = 1; otherwise 0
   inputs: ERK [cytosol] (activates), p38 [cytosol] (activates)
   ERK or p38 activate MSK.
- FOS [cytosol]: level 1 if S_21 = 1 and S_45 = 1 and (S_4 = 1 or S_18 = 1); otherwise 0
   inputs: ERK [cytosol] (activates), RSK [cytosol] (activates), CREB [cytosol] (activates), ELK1 [cytosol] (activates)
   ERK upregulates FOS in the presence of RSK and either CREB or ELK1.
- MAP3K1_3 [cytosol]: level 1 if S_12 = 1; otherwise 0
   inputs: RAS [cytosol] (activates)
   RAS activates MAP3K1_3.
- ELK1 [cytosol]: level 1 if S_10 = 1 or S_21 = 1 or S_19 = 1; otherwise 0
   inputs: ERK [cytosol] (activates), JNK [cytosol] (activates), p38 [cytosol] (activates)
   ERK, JNK, and p38 are all activators of ELK1.
- p38 [cytosol]: level 1 if S_17 = 1 and S_50 = 1 or S_5 = 1 and not (S_24 = 1) or S_33 = 1 and S_17 = 1 or S_17 = 1 and not (S_24 = 1) or S_5 = 1 and S_17 = 1 or S_33 = 1 and not (S_24 = 1) or S_5 = 1 and S_50 = 1 or S_5 = 1 and S_33 = 1 or S_50 = 1 and not (S_24 = 1) or S_33 = 1 and S_50 = 1; otherwise 0
   inputs: MAP3K1_3 [cytosol] (activates), MTK1 [cytosol] (activates), DUSP1 [cytosol] (inhibits), TAOK [cytosol] (activates), TAK1 [cytosol] (activates)
   MAP3K1_3 and MTK1 activate p38. MAP3K1_3 activate p38, when DUSP1 is inactive. MTK1 activates p38, when DUSP1 is inactive. TAK1 adn MTK1 activate p38. TAK1 and MAP3K1_3 activate p38. TAK1 and TAOK activate p38. TAK1 activates p38, when DUSP1 is inactive. TAOK and MAP3K1_3 activate p38. TAOK and MTK1 activate p38. TAOK activates p38, when DUSP1 is inactive.
- Proliferation [cytosol]: level 1 if S_13 = 1 and S_3 = 1 and not (S_7 = 1); otherwise 0
   inputs: p70 [cytosol] (activates), p21 [cytosol] (inhibits), MYC [cytosol] (activates)
   p70 and MYC and not p21 activate proliferation.
- ERK [cytosol]: level 1 if S_6 = 1; otherwise 0
   inputs: MEK1_2 [cytosol] (activates)
   MEK1_2 activates ERK.
- AKT [cytosol]: level 1 if S_14 = 1 and not (S_25 = 1); otherwise 0
   inputs: PTEN [cytosol] (inhibits), PDK1 [cytosol] (activates)
   AKT is activated by PDK1 and inhibited by PTEN, which expresses dominance over PDK1.
- DUSP1 [cytosol]: level 1 if S_4 = 1; otherwise 0
   inputs: CREB [cytosol] (activates)
   CREB positively regulates DUSP1.
- PTEN [cytosol]: level 1 if S_49 = 1; otherwise 0
   inputs: p53 [cytosol] (activates)
   p53 activates PTEN.
- GADD45 [cytosol]: level 1 if S_49 = 1 or S_53 = 1; otherwise 0
   inputs: SMAD [cytosol] (activates), p53 [cytosol] (activates)
   SMAD or p53 activate GADD45.
- FOXO3 [cytosol]: level 1 if S_10 = 1 and not (S_22 = 1); otherwise 0
   inputs: JNK [cytosol] (activates), AKT [cytosol] (inhibits)
   FOXO3 is activated by JNK and downregulated by AKT, which expresses dominance over JNK.
- EGFR [cytosol]: level 1 if S_27 = 1 and not (S_41 = 1 or S_48 = 1) or S_36 = 1 and not (S_41 = 1 or S_48 = 1); otherwise 0
   inputs: SPRY [cytosol] (activates), EGFR_stimulus [extracellular] (activates), GRB2 [cytosol] (inhibits), PKC [cytosol] (inhibits)
   EGFR is activated by SPRY and EGFR_stimulus. PKC and GRB2 negatively regulate EGFR and express dominance over SPRY and EGRF_stimulus.
- FRS2 [cytosol]: level 1 if S_38 = 1 and not (S_48 = 1 or S_36 = 1); otherwise 0
   inputs: SPRY [cytosol] (inhibits), GRB2 [cytosol] (inhibits), FGFR3 [cytosol] (activates)
   FGFR3 and not GRB2 and not SPRY activate FRS2.
- MDM2 [cytosol]: level 1 if S_22 = 1 and not (S_1 = 1) or S_49 = 1 and not (S_1 = 1); otherwise 0
   inputs: p14 [cytosol] (inhibits), p53 [cytosol] (activates), AKT [cytosol] (activates)
   AKT or p53 and not p14 activate MDM2.
- PLCG [cytosol]: level 1 if S_29 = 1 or S_38 = 1; otherwise 0
   inputs: EGFR [cytosol] (activates), FGFR3 [cytosol] (activates)
   EGFR or FGFR3 activate PLCG.
- TAOK [cytosol]: level 1 if S_35 = 1; otherwise 0
   inputs: ATM [cytosol] (activates)
   ATM activates TAOK.
- ATM [cytosol]: level 1 if S_23 = 1; otherwise 0
   inputs: DNA_damage [extracellular] (activates)
   DNA_damage activates ATM.
- SPRY [cytosol]: level 1 if S_21 = 1; otherwise 0
   inputs: ERK [cytosol] (activates)
   ERK activates SPRY.
- PPP2CA [cytosol]: level 1 if S_19 = 1; otherwise 0
   inputs: p38 [cytosol] (activates)
   p38 activates PPP2CA.
- FGFR3 [cytosol]: level 1 if S_9 = 1 and not (S_41 = 1 or S_48 = 1); otherwise 0
   inputs: FGFR3_stimulus [extracellular] (activates), GRB2 [cytosol] (inhibits), PKC [cytosol] (inhibits)
   FGFR3_stimulus activates FGFR3. GRB2 and PKC are negative regulators of FGFR3 which express dominance over FGFR3_stimulus.
- TGFBR [cytosol]: level 1 if S_34 = 1; otherwise 0
   inputs: TGFBR_stimulus [extracellular] (activates)
   TGFBR_stimulus activates TGFBR.
- Apoptosis [cytosol]: level 1 if S_28 = 1 and S_49 = 1 and not (S_46 = 1 or S_21 = 1); otherwise 0
   inputs: p53 [cytosol] (activates), ERK [cytosol] (inhibits), BCL2 [cytosol] (inhibits), FOXO3 [cytosol] (activates)
   FOXO3 activates Apoptosis in the presence of p53. ERK and BCL2 are negative regulators of Apoptosis which express dominance over FOXO3.
- PKC [cytosol]: level 1 if S_32 = 1; otherwise 0
   inputs: PLCG [cytosol] (activates)
   PLCG activates PKC.
- Growth_Arrest [cytosol]: level 1 if S_7 = 1; otherwise 0
   inputs: p21 [cytosol] (activates)
   p21 activates Growth_Arrest.
- PI3K [cytosol]: level 1 if S_8 = 1 or S_12 = 1 and S_44 = 1; otherwise 0
   inputs: RAS [cytosol] (activates), SOS [cytosol] (activates), GAB1 [cytosol] (activates)
   GAB1 or RAS and SOS activate PI3K.
- SOS [cytosol]: level 1 if S_48 = 1 and not (S_45 = 1); otherwise 0
   inputs: RSK [cytosol] (inhibits), GRB2 [cytosol] (activates)
   GRB2 and NOT RSK activates SOS.
- RSK [cytosol]: level 1 if S_21 = 1; otherwise 0
   inputs: ERK [cytosol] (activates)
   ERK activates RSK.
- BCL2 [cytosol]: level 1 if S_4 = 1 and S_22 = 1; otherwise 0
   inputs: CREB [cytosol] (activates), AKT [cytosol] (activates)
   CREB activates BCL2 in the presence of AKT.
- AP1 [cytosol]: level 1 if S_2 = 1 and (S_51 = 1 or S_16 = 1); otherwise 0
   inputs: ATF2 [cytosol] (activates), FOS [cytosol] (activates), JUN [cytosol] (activates)
   JUN activates AP1 in the presence of either ATF2 or FOS.
- GRB2 [cytosol]: level 1 if S_29 = 1 or S_39 = 1 or S_30 = 1; otherwise 0
   inputs: EGFR [cytosol] (activates), FRS2 [cytosol] (activates), TGFBR [cytosol] (activates)
   EGFR, FRS2 or TGFBR activate GRB2.
- p53 [cytosol]: level 1 if S_19 = 1 and not (S_31 = 1) or S_35 = 1 and not (S_31 = 1) or S_35 = 1 and S_19 = 1; otherwise 0
   inputs: ATM [cytosol] (activates), p38 [cytosol] (activates), MDM2 [cytosol] (inhibits)
   ATM and p38 activate p53. ATM activates p53, when MDM2 is inactive. p38 activates p53, when MDM2 is inactive.
- MTK1 [cytosol]: level 1 if S_26 = 1; otherwise 0
   inputs: GADD45 [cytosol] (activates)
   GADD 45 activate MTK1.
- ATF2 [cytosol]: level 1 if S_10 = 1 or S_19 = 1; otherwise 0
   inputs: JNK [cytosol] (activates), p38 [cytosol] (activates)
   JNK and p38 are positive regulators of ATF2.
- RAF [cytosol]: level 1 if S_41 = 1 and not (S_21 = 1 or S_22 = 1) or S_12 = 1 and not (S_21 = 1 or S_22 = 1); otherwise 0
   inputs: ERK [cytosol] (inhibits), RAS [cytosol] (activates), AKT [cytosol] (inhibits), PKC [cytosol] (activates)
   PKC or RAS and not AKT or not ERK activate RAF.
- SMAD [cytosol]: level 1 if S_39 = 1; otherwise 0
   inputs: TGFBR [cytosol] (activates)
   TGFBR activates SMAD.